Using Systems Biology and Mathematical Modeling Approaches in the Discovery of Therapeutic Targets for Spinal Muscular Atrophy
Using Systems Biology and Mathematical Modeling Approaches in the Discovery of Therapeutic Targets for Spinal Muscular Atrophy. Matthew E. R. Butchbach. Adv Neurobiol. 2018;21:267-281. PMC6482380, F2

Ligand binds to and activates its membrane-bound G protein-coupled receptor (GPCR) leading to the dissociation of the Gα,s subunit from the GPCR. Gα,s then activates adenylyl cyclase (AC) which converts intracellular ATP into cAMP. cAMP then activates cAMP-dependent protein kinase—or protein kinase A (PKA). The catalytic PKA subunit, now freed of its regulatory subunits, acts on cAMP-response element-binding (CREB) protein. Phosphorylated CREB (phospho-CREB) binds to cAMP response elements (CREs) with the promoter regions of SMN2. Cyclic nucleotide phosphodiesterases (cnPDEs) diminish cAMP signaling by breaking down cAMP into AMP. This figure is adapted from ().
